4-(1H-imidazol-4-ylmethyl)piperidine
Homo sapiens, Comparative Toxicogenomics Database, MeSH C085755

Interactions in context:
- 4-(1H-imidazol-4-ylmethyl)piperidine promotes the reaction [Isoproterenol results in increased activity of ADRB2 protein] (PMID 17196553)
- 4-(1H-imidazol-4-ylmethyl)piperidine inhibits the reaction [SLC22A3 protein results in increased uptake of 1-Methyl-4-phenylpyridinium] (PMID 12411423)
